ITGA5 (Homo sapiens): relations recorded in Comparative Toxicogenomics Database
Pathway Commons computed the links between genes from records about chemicals. Many just mean that two genes share a chemical or a treatment in the cited papers.

ITGA5 changes the state of EGFR [PMID 18346929]; MAPK1 [PMID 16790523]; MAPK3 [PMID 16790523]; TP53 [PMID 16790523].
ITGA5 has its expression controlled by CEBPA [PMID 32623605]; INS [PMID 28628672]; TGFB1 [PMID 30165855]; TNF.
ITGA5 has its state changed by IGF1.
ITGA5 is affected by 1-naphthyl isothiocyanate [PMID 21037076]; 17beta-estradiol [PMID 20226447, 30165855]; 2,3,7,8-tetrachlorodibenzodioxine [PMID 16051281, 22902829, 29704546]; 3-isobutyl-1-methyl-7H-xanthine [PMID 28628672]; 4,4'-sulfonyldiphenol [PMID 28628672, 34186270]; 4-hydroxynon-2-enal [PMID 12419474]; 5-aza-2'-deoxycytidine [PMID 23300844]; 5-bromo-2'-deoxyuridine [PMID 7519154]; Arg-Gly-Asp [PMID 16790523]; Arsenic [PMID 32525701, 35994080]; Bisphenol B [PMID 34186270]; CGP 52608 [PMID 28238834]; CH-223191 [PMID 29704546]; Copper [PMID 30911355]; DDT [PMID 22902829]; FR900359 [PMID 37730182]; Glucose [PMID 31655124]; Glyphosate [PMID 31295307]; LY294002 [PMID 16465378]; N(alpha)-methyl-L-tryptophan [PMID 31054353]; Resveratrol [PMID 18089832]; Rosiglitazone [PMID 19467017]; acetone [PMID 12720008]; acetylsalicylic acid [PMID 15928584]; all-trans-retinoic acid [PMID 19467017].
ITGA5 is affected by aluminium oxide [PMID 12209937]; aripiprazole [PMID 31476115]; aristolochic acid A [PMID 33212167]; atrazine [PMID 24211529]; benomyl [PMID 25530041]; benzene [PMID 19162166]; benzo[e]pyrene [PMID 30157460]; beta-naphthoflavone [PMID 32858204]; bisphenol A [PMID 25594700, 28628672, 30816183, 31601247, 31675489, 31715268 and 4 more]; bisphenol F [PMID 34186270]; bleomycin A5 [PMID 21040473]; cadmium atom [PMID 20570719, 29741670]; cadmium dichloride [PMID 26472689, 28527916]; cannabidiol [PMID 31250491]; cannabinoid [PMID 31250491]; carbendazim [PMID 25530041]; chelator [PMID 30911355]; cisplatin [PMID 23300844]; cobalt dichloride [PMID 16798617]; cortisol [PMID 21267416]; cosmetic [PMID 33325755]; cyclosporin A [PMID 25418342]; decabromodiphenyl ether [PMID 31675489]; dexamethasone [PMID 28628672]; diallyl trisulfide [PMID 28741790].
ITGA5 is affected by diazepam [PMID 19114084]; dibutyl phthalate [PMID 15829613, 21266533, 34902519]; disodium selenite [PMID 18175754]; doxorubicin [PMID 29803840]; endosulfan [PMID 22902829]; ethanol [PMID 12720008]; flame retardant [PMID 33325755]; folic acid [PMID 16361273]; fulvestrant [PMID 31601247]; glycidyl methacrylate [PMID 36641056]; heptachlor [PMID 22902829]; hydrogen peroxide [PMID 12419474]; indometacin [PMID 28628672]; ivermectin [PMID 32959892]; leuprolide [PMID 17143537]; magnesium atom [PMID 12209937]; methapyrilene [PMID 30157460]; methotrexate [PMID 17400583]; ozone [PMID 31476115]; perfluorononanoic acid [PMID 32588087]; perfluorooctanoic acid [PMID 33325755]; phorbol 13-acetate 12-myristate [PMID 24211529]; phytoestrogen [PMID 33325755]; plasticiser [PMID 33325755]; potassium chromate [PMID 22714537].
ITGA5 is affected by progesterone [PMID 20226447, 21795739]; quercetin [PMID 30152185]; quinoline; silicon dioxide [PMID 25895662]; sodium arsenite [PMID 28589171]; sunitinib [PMID 31533062]; temozolomide [PMID 31758290]; tert-butyl hydroperoxide [PMID 12419474]; tetracycline [PMID 28882639]; titanium dioxide [PMID 23825117]; tris(2-butoxyethyl) phosphate [PMID 29024780]; troglitazone [PMID 19140230]; urethane [PMID 28818685]; valproic acid [PMID 29154799, 32623605].
ITGA5 is in a complex with ITGB3 [PMID 8387021]; RORA; VTN.